Anaplerotic Reactions in Escherichia coli str. K-12 substr. DH10B
Subsystem of iECDH10B_1368, a genome-scale metabolic model of Escherichia coli str. K-12 substr. DH10B. It holds 8 reactions and 10 genes.

1. Isocitrate lyase, EC 4.1.3.1
   Isocitrate → Glyoxylate + Succinate  (cytosol)
   Genes: aceA [ECDH10B_4204]

2. Malate synthase, EC 2.3.3.9
   Acetyl-CoA + Glyoxylate + H2O → CoA + H+ + L-Malate  (cytosol)
   Genes: aceB [ECDH10B_4203] or glcB [ECDH10B_3152]

3. Malic enzyme (NAD), EC 1.1.1.38, 1.1.1.39
   L-Malate + NAD+ → CO2 + NADH + Pyruvate  (cytosol)
   Genes: maeA [ECDH10B_1610]

4. Malic enzyme (NADP), EC 1.1.1.40
   L-Malate + NADP+ → CO2 + NADPH + Pyruvate  (cytosol)
   Genes: maeB [ECDH10B_2628]

5. Inorganic triphosphatase, EC 3.6.1.25
   H2O + Inorganic triphosphate → H+ + Phosphate + Diphosphate  (cytosol)
   Genes: ppx [ECDH10B_2668] or surE [ECDH10B_2912]

6. Inorganic diphosphatase, EC 3.6.1.1
   H2O + Diphosphate → H+ + 2 Phosphate  (cytosol)
   Genes: surE [ECDH10B_2912] or ppa [ECDH10B_4421] or ppx [ECDH10B_2668]

7. Phosphoenolpyruvate carboxylase, EC 4.1.1.31
   CO2 + H2O + Phosphoenolpyruvate → H+ + Oxaloacetate + Phosphate  (cytosol)
   Genes: ppc [ECDH10B_4144]

8. Phosphoenolpyruvate carboxykinase, EC 4.1.1.49
   ATP + Oxaloacetate → ADP + CO2 + Phosphoenolpyruvate  (cytosol)
   Genes: pck [ECDH10B_3578]